Mars: innate immunity interactions
Curated in InnateDB. Organism: Mus musculus.

Eed physically associates with Mars (physical association). coimmunoprecipitation, stem cell, embryo, PMID 24457600